Relations of Homo sapiens TARBP2 in Comparative Toxicogenomics Database, through Pathway Commons
Pathway Commons computed the links between genes from records about chemicals. Many just mean that two genes share a chemical or a treatment in the cited papers.

TARBP2 has its expression controlled by INS [PMID 28628672].
TARBP2 is affected by 3-isobutyl-1-methyl-7H-xanthine [PMID 28628672]; 4,4'-sulfonyldiphenol [PMID 28628672]; FR900359 [PMID 37730182]; Selenium [PMID 19244175]; Vitamin E [PMID 19244175]; aflatoxin B1 [PMID 27153756]; atrazine [PMID 22378314]; bisphenol A [PMID 20678512, 28628672, 32145629, 33221593, 34947998]; bisphenol F [PMID 28628672]; caffeine [PMID 35688186]; cannabidiol [PMID 27714895]; coumarin [PMID 35688186]; dexamethasone [PMID 28628672]; doxorubicin [PMID 29803840]; indometacin [PMID 28628672]; ivermectin [PMID 32959892]; ribonucleotide; valproic acid [PMID 25979313].